# Pomc
Organism: Mus musculus
Protein name: Pro-opiomelanocortin

Receptors in cell-cell communication lists:
1. Mc2r (Adrenocorticotropic hormone receptor): listed by Baccin 2020, Cain 2020, CellChatDB v2, CellTalkDB, ConnectomeDB2025, LIANA mouse consensus, NicheNet v1, OmniPath ligrecextra, Skelly 2018, Yuzwa 2016; MELANOCORTIN signalling; secreted signaling; KEGG: mmu04080; inferred from the human pair; stimulation; secreted ligand; curators' verdict: not expressed; PMID 26916163, 31402897, 12213892, 9058374, 20371771
2. Mc3r (Melanocortin receptor 3): listed by Baccin 2020, Cain 2020, CellChatDB v2, CellTalkDB, ConnectomeDB2025, LIANA mouse consensus, NicheNet v1, OmniPath ligrecextra, Skelly 2018, Yuzwa 2016; MELANOCORTIN signalling; secreted signaling; KEGG: mmu04080; inferred from the human pair; stimulation; secreted ligand; curators' verdict: not expressed; PMID 11024027, 12678837, 10358030, 10493100, 7774675, 17702843, 20371771
3. Mc4r (Melanocortin receptor 4): listed by Baccin 2020, Cain 2020, CellChatDB v2, CellTalkDB, ConnectomeDB2025, LIANA mouse consensus, NicheNet v1, OmniPath ligrecextra, Skelly 2018, Yuzwa 2016; MELANOCORTIN signalling; secreted signaling; KEGG: mmu04080; inferred from the human pair; stimulation; secreted ligand; curators' verdict: not expressed; PMID 11024027, 31009611, 30812013, 10493100, 11101306, 12165561, 8884876, 9058374, 20371771, 20694162
4. Mc5r (Melanocortin receptor 5): listed by Baccin 2020, Cain 2020, CellChatDB v2, CellTalkDB, ConnectomeDB2025, LIANA mouse consensus, NicheNet v1, Skelly 2018, Yuzwa 2016; MELANOCORTIN signalling; secreted signaling; KEGG: mmu04080; inferred from the human pair; secreted ligand; curators' verdict: not expressed; PMID 11785979, 7774675, 8185570, 12007532, 11606131
5. Oprd1 (Delta-type opioid receptor): listed by Baccin 2020, Cain 2020, CellChatDB v2, CellTalkDB, ConnectomeDB2025, LIANA mouse consensus, NicheNet v1, OmniPath ligrecextra, Skelly 2018; OPIOID signalling; secreted signaling; KEGG: mmu04080; inferred from the human pair; stimulation; secreted ligand; curators' verdict: not expressed; PMID 15464143, 23800967, 9686407
6. Oprm1 (Mu-type opioid receptor): listed by Baccin 2020, Cain 2020, CellChatDB v2, CellTalkDB, ConnectomeDB2025, LIANA mouse consensus, NicheNet v1, OmniPath ligrecextra, Skelly 2018; OPIOID signalling; secreted signaling; KEGG: mmu04080; inferred from the human pair; stimulation; secreted ligand; curators' verdict: not expressed; PMID 15464143, 39009835, 36638794
7. Mc1r (Melanocyte-stimulating hormone receptor): listed by Baccin 2020, Cain 2020, CellChatDB v2, CellTalkDB, ConnectomeDB2025, LIANA mouse consensus, NicheNet v1, Yuzwa 2016; MELANOCORTIN signalling; secreted signaling; KEGG: mmu04080; inferred from the human pair; secreted ligand; curators' verdict: not expressed; PMID 12007532, 10942578, 11041375, 1516719, 7774675
8. Oprk1 (Kappa-type opioid receptor): listed by Baccin 2020, Cain 2020, CellChatDB v2, ConnectomeDB2025, LIANA mouse consensus, NicheNet v1, OmniPath ligrecextra, Skelly 2018; OPIOID signalling; secreted signaling; KEGG: mmu04080; inferred from the human pair; stimulation; secreted ligand; curators' verdict: not expressed; PMID 8624732, 7624359, 9686407
9. Oprl1 (Nociceptin receptor): listed by CellChatDB v2, LIANA mouse consensus, NicheNet v1, OmniPath ligrecextra; OPIOID signalling; secreted signaling; KEGG: mmu04080; predicted
10. Adra2a (Alpha-2A adrenergic receptor): listed by LIANA mouse consensus, NicheNet v1, OmniPath ligrecextra; predicted; PMID 32196115
11. Adrb2 (Beta-2 adrenergic receptor): listed by LIANA mouse consensus, NicheNet v1, OmniPath ligrecextra; predicted; PMID 32196115
12. Adrb3 (Beta-3 adrenergic receptor): listed by LIANA mouse consensus, NicheNet v1, OmniPath ligrecextra; predicted; PMID 32196115
13. Gpr20 (G protein-coupled receptor 20): listed by LIANA mouse consensus, NicheNet v1, OmniPath ligrecextra; predicted; PMID 32196115
14. Mtnr1a (Melatonin receptor type 1A): listed by LIANA mouse consensus, NicheNet v1, OmniPath ligrecextra; predicted; PMID 32196115
15. Pth1r (Parathyroid hormone/parathyroid hormone-related peptide receptor): listed by LIANA mouse consensus, NicheNet v1, OmniPath ligrecextra; predicted; PMID 32196115
16. Ramp2 (Receptor activity-modifying protein 2): listed by LIANA mouse consensus, NicheNet v1, OmniPath ligrecextra; predicted; PMID 32196115
17. Ramp3 (Receptor activity-modifying protein 3): listed by LIANA mouse consensus, NicheNet v1, OmniPath ligrecextra; predicted; PMID 32196115
18. Tshr (Thyrotropin receptor): listed by LIANA mouse consensus, NicheNet v1, OmniPath ligrecextra; predicted; PMID 32196115
19. Vipr1 (Vasoactive intestinal polypeptide receptor 1): listed by LIANA mouse consensus, NicheNet v1, OmniPath ligrecextra; predicted; PMID 32196115
20. Adcyap1r1 (Pituitary adenylate cyclase-activating polypeptide type I receptor): listed by LIANA mouse consensus, NicheNet v1; predicted
21. Gpr84 (G protein-coupled receptor 84): listed by LIANA mouse consensus, NicheNet v1; predicted
22. Grm7 (Metabotropic glutamate receptor 7): listed by LIANA mouse consensus, NicheNet v1; predicted
23. Vtn (Vitronectin): listed by NicheNet v1, Yuzwa 2016; predicted
24. A0A0R4J100: listed by OmniPath ligrecextra; PMID 32196115
25. Ackr3 (Atypical chemokine receptor 3): listed by NicheNet v1; predicted
26. Adora1 (Adenosine receptor A1): listed by NicheNet v1; predicted
27. Adora2a (Adenosine receptor A2a): listed by NicheNet v1; predicted
28. Adora2b (Adenosine receptor A2b): listed by NicheNet v1; predicted
29. Adora3 (Adenosine receptor A3): listed by NicheNet v1; predicted
30. Adra2b (Alpha-2B adrenergic receptor): listed by NicheNet v1; predicted
31. Adra2c (Alpha-2C adrenergic receptor): listed by NicheNet v1; predicted
32. Adrb1 (Beta-1 adrenergic receptor): listed by NicheNet v1; predicted
33. Agtr2 (Type-2 angiotensin II receptor): listed by NicheNet v1; predicted
34. Aplnr (Apelin receptor): listed by NicheNet v1; predicted
35. Avpr2 (Vasopressin V2 receptor): listed by NicheNet v1; predicted
36. Bdkrb1 (B1 bradykinin receptor): listed by NicheNet v1; predicted
37. Bdkrb2 (B2 bradykinin receptor): listed by NicheNet v1; predicted
38. C3ar1 (C3a anaphylatoxin chemotactic receptor): listed by NicheNet v1; predicted
39. C5ar1 (C5a anaphylatoxin chemotactic receptor 1): listed by NicheNet v1; predicted
40. Calcr (Calcitonin receptor): listed by NicheNet v1; predicted
41. Calcrl (Calcitonin gene-related peptide type 1 receptor): listed by NicheNet v1; predicted
42. Casr (Extracellular calcium-sensing receptor): listed by NicheNet v1; predicted
43. Ccr1 (C-C chemokine receptor type 1): listed by NicheNet v1; predicted
44. Ccr10 (C-C chemokine receptor type 10): listed by NicheNet v1; predicted
45. Ccr2 (C-C chemokine receptor type 2): listed by NicheNet v1; predicted
46. Ccr3 (Probable C-C chemokine receptor type 3): listed by NicheNet v1; predicted
47. Ccr4 (C-C chemokine receptor type 4): listed by NicheNet v1; predicted
48. Ccr5 (C-C chemokine receptor type 5): listed by NicheNet v1; predicted
49. Ccr6 (C-C chemokine receptor type 6): listed by NicheNet v1; predicted
50. Ccr7 (C-C chemokine receptor type 7): listed by NicheNet v1; predicted
51. Ccr8 (C-C chemokine receptor type 8): listed by NicheNet v1; predicted
52. Ccr9 (C-C chemokine receptor type 9): listed by NicheNet v1; predicted
53. Chrm2 (Muscarinic acetylcholine receptor M2): listed by NicheNet v1; predicted
54. Chrm4 (Muscarinic acetylcholine receptor M4): listed by NicheNet v1; predicted
55. Cnr1 (Cannabinoid receptor 1): listed by NicheNet v1; predicted
56. Cnr2 (Cannabinoid receptor 2): listed by NicheNet v1; predicted
57. Crhr1 (Corticotropin-releasing hormone receptor 1): listed by NicheNet v1; predicted
58. Crhr2 (Corticotropin-releasing hormone receptor 2): listed by NicheNet v1; predicted
59. Cxcr1 (C-X-C chemokine receptor type 1): listed by NicheNet v1; predicted
60. Cxcr2 (C-X-C chemokine receptor type 2): listed by NicheNet v1; predicted
61. Cxcr3 (C-X-C chemokine receptor type 3): listed by NicheNet v1; predicted
62. Cxcr4 (C-X-C chemokine receptor type 4): listed by NicheNet v1; predicted
63. Cxcr5 (C-X-C chemokine receptor type 5): listed by NicheNet v1; predicted
64. Cxcr6 (C-X-C chemokine receptor type 6): listed by NicheNet v1; predicted
65. Drd1 (Dopamine receptor D1): listed by NicheNet v1; predicted
66. Drd2 (Dopamine receptor D2): listed by NicheNet v1; predicted
67. Drd3 (Dopamine receptor D3): listed by NicheNet v1; predicted
68. Drd4 (Dopamine receptor D4): listed by NicheNet v1; predicted
69. Drd5 (Dopamine receptor D5): listed by NicheNet v1; predicted
70. Fpr1 (N-formyl peptide receptor 1): listed by NicheNet v1; predicted
71. Fpr2 (Formyl peptide receptor 2): listed by NicheNet v1; predicted
72. Fshr (Follicle-stimulating hormone receptor): listed by NicheNet v1; predicted
73. G3UWB6: listed by OmniPath ligrecextra; stimulation; PMID 8185570, 12007532, 11785979, 7774675, 9058374, 11606131, 20371771
74. G5E8D5: listed by OmniPath ligrecextra; PMID 32196115
75. Gabbr1 (Gamma-aminobutyric acid type B receptor subunit 1): listed by NicheNet v1; predicted
76. Gabbr2 (Gamma-aminobutyric acid type B receptor subunit 2): listed by NicheNet v1; predicted
77. Galr1 (Galanin receptor type 1): listed by NicheNet v1; predicted
78. Galr2 (Galanin receptor type 2): listed by NicheNet v1; predicted
79. Galr3 (Galanin receptor type 3): listed by NicheNet v1; predicted
80. Gcgr (Glucagon receptor): listed by NicheNet v1; predicted
81. Ghrhr (Growth hormone-releasing hormone receptor): listed by NicheNet v1; predicted
82. Gipr (Gastric inhibitory polypeptide receptor): listed by NicheNet v1; predicted
83. Glp1r (Glucagon-like peptide 1 receptor): listed by NicheNet v1; predicted
84. Glp2r (Glucagon-like peptide 2 receptor): listed by NicheNet v1; predicted
85. Gnat2 (Guanine nucleotide-binding protein G(t) subunit alpha-2): listed by NicheNet v1; predicted
86. Gpbar1 (G protein-coupled bile acid receptor 1): listed by NicheNet v1; predicted
87. Gper1 (G protein-coupled estrogen receptor 1): listed by NicheNet v1; predicted
88. Gpr15 (G protein-coupled receptor 15): listed by NicheNet v1; predicted
89. Gpr150 (Probable G protein-coupled receptor 150): listed by NicheNet v1; predicted
90. Gpr17 (Uracil nucleotide/cysteinyl leukotriene receptor): listed by NicheNet v1; predicted
91. Gpr176 (G protein-coupled receptor 176): listed by NicheNet v1; predicted
92. Gpr18 (N-arachidonyl glycine receptor): listed by NicheNet v1; predicted
93. Gpr25 (C-X-C chemokine receptor GPR25): listed by NicheNet v1; predicted
94. Gpr27 (Probable G protein-coupled receptor 27): listed by NicheNet v1; predicted
95. Gpr45 (Protein carrier GPR45): listed by NicheNet v1; predicted
96. Gpr55 (G protein-coupled receptor 55): listed by NicheNet v1; predicted
97. Gpr83 (G protein-coupled receptor 83): listed by NicheNet v1; predicted
98. Grm2 (Metabotropic glutamate receptor 2): listed by NicheNet v1; predicted
99. Grm3 (Metabotropic glutamate receptor 3): listed by NicheNet v1; predicted
100. Grm4 (Metabotropic glutamate receptor 4): listed by NicheNet v1; predicted
101. Grm6 (Metabotropic glutamate receptor 6): listed by NicheNet v1; predicted
102. Grm8 (Metabotropic glutamate receptor 8): listed by NicheNet v1; predicted
103. HLA-DRB3: listed by Yuzwa 2016
104. Hcar1 (Hydroxycarboxylic acid receptor 1): listed by NicheNet v1; predicted
105. Hcar2 (Hydroxycarboxylic acid receptor 2): listed by NicheNet v1; predicted
106. Hrh2 (Histamine H2 receptor): listed by NicheNet v1; predicted
107. Hrh3 (Histamine H3 receptor): listed by NicheNet v1; predicted
108. Hrh4 (Histamine H4 receptor): listed by NicheNet v1; predicted
109. Htr1a (5-hydroxytryptamine receptor 1A): listed by NicheNet v1; predicted
110. Htr1b (5-hydroxytryptamine receptor 1B): listed by NicheNet v1; predicted
111. Htr1d (5-hydroxytryptamine receptor 1D): listed by NicheNet v1; predicted
112. Htr1f (5-hydroxytryptamine receptor 1F): listed by NicheNet v1; predicted
113. Htr4 (5-hydroxytryptamine receptor 4): listed by NicheNet v1; predicted
114. Htr5a (5-hydroxytryptamine receptor 5A): listed by NicheNet v1; predicted
115. Htr6 (5-hydroxytryptamine receptor 6): listed by NicheNet v1; predicted
116. Htr7 (5-hydroxytryptamine receptor 7): listed by NicheNet v1; predicted
117. Lhcgr (Lutropin-choriogonadotropic hormone receptor): listed by NicheNet v1; predicted
118. Lpar1 (Lysophosphatidic acid receptor 1): listed by NicheNet v1; predicted
119. Lpar2 (Lysophosphatidic acid receptor 2): listed by NicheNet v1; predicted
120. Lpar3 (Lysophosphatidic acid receptor 3): listed by NicheNet v1; predicted
121. Lpar5 (Lysophosphatidic acid receptor 5): listed by NicheNet v1; predicted
122. Mchr1 (Melanin-concentrating hormone receptor 1): listed by NicheNet v1; predicted
123. Mrap (Melanocortin-2 receptor accessory protein): listed by LIANA mouse consensus
124. Mtnr1b (Melatonin receptor type 1B): listed by NicheNet v1; predicted
125. Nmur1 (Neuromedin-U receptor 1): listed by NicheNet v1; predicted
126. Nmur2 (Neuromedin-U receptor 2): listed by NicheNet v1; predicted
127. Npbwr1 (Neuropeptides B/W receptor type 1): listed by NicheNet v1; predicted
128. Npsr1 (Neuropeptide S receptor): listed by NicheNet v1; predicted
129. Npy1r (Neuropeptide Y receptor type 1): listed by NicheNet v1; predicted
130. Npy2r (Neuropeptide Y receptor type 2): listed by NicheNet v1; predicted
131. Npy4r (Neuropeptide Y receptor type 4): listed by NicheNet v1; predicted
132. Npy5r (Neuropeptide Y receptor type 5): listed by NicheNet v1; predicted
133. Oxgr1 (2-oxoglutarate receptor 1): listed by NicheNet v1; predicted
134. P2ry12 (P2Y purinoceptor 12): listed by NicheNet v1; predicted
135. P2ry13 (P2Y purinoceptor 13): listed by NicheNet v1; predicted
136. P2ry14 (P2Y purinoceptor 14): listed by NicheNet v1; predicted
137. P2ry4 (P2Y purinoceptor 4): listed by NicheNet v1; predicted
138. Ptgdr (Prostaglandin D2 receptor): listed by NicheNet v1; predicted
139. Ptgdr2 (Prostaglandin D2 receptor 2): listed by NicheNet v1; predicted
140. Ptger2 (Prostaglandin E2 receptor EP2 subtype): listed by NicheNet v1; predicted
141. Ptger3 (Prostaglandin E2 receptor EP3 subtype): listed by NicheNet v1; predicted
142. Ptger4 (Prostaglandin E2 receptor EP4 subtype): listed by NicheNet v1; predicted
143. Ptgir (Prostacyclin receptor): listed by NicheNet v1; predicted
144. Pth2r (Parathyroid hormone 2 receptor): listed by NicheNet v1; predicted
145. Ramp1 (Receptor activity-modifying protein 1): listed by NicheNet v1; predicted
146. Rxfp1 (Relaxin receptor 1): listed by NicheNet v1; predicted
147. Rxfp2 (Relaxin receptor 2): listed by NicheNet v1; predicted
148. Rxfp3 (Relaxin-3 receptor 1): listed by NicheNet v1; predicted
149. Rxfp4 (Relaxin-3 receptor 2): listed by NicheNet v1; predicted
150. S1pr1 (Sphingosine 1-phosphate receptor 1): listed by NicheNet v1; predicted
151. S1pr2 (Sphingosine 1-phosphate receptor 2): listed by NicheNet v1; predicted
152. S1pr3 (Sphingosine 1-phosphate receptor 3): listed by NicheNet v1; predicted
153. S1pr4 (Sphingosine 1-phosphate receptor 4): listed by NicheNet v1; predicted
154. S1pr5 (Sphingosine 1-phosphate receptor 5): listed by NicheNet v1; predicted
155. Sctr (Secretin receptor): listed by NicheNet v1; predicted
156. Sstr1 (Somatostatin receptor type 1): listed by NicheNet v1; predicted
157. Sstr2 (Somatostatin receptor type 2): listed by NicheNet v1; predicted
158. Sstr3 (Somatostatin receptor type 3): listed by NicheNet v1; predicted
159. Sstr4 (Somatostatin receptor type 4): listed by NicheNet v1; predicted
160. Sstr5 (Somatostatin receptor type 5): listed by NicheNet v1; predicted
161. Sucnr1 (Succinate receptor 1): listed by NicheNet v1; predicted
162. Taar1 (Trace amine-associated receptor 1): listed by NicheNet v1; predicted
163. Tas2r108: listed by NicheNet v1; predicted
164. Tas2r114 (Taste receptor type 2 member 114): listed by NicheNet v1; predicted
165. Tas2r118: listed by NicheNet v1; predicted
166. Tas2r119 (Taste receptor type 2 member 119): listed by NicheNet v1; predicted
167. Tas2r120 (Taste receptor type 2 member 120): listed by NicheNet v1; predicted
168. Tas2r121: listed by NicheNet v1; predicted
169. Tas2r126: listed by NicheNet v1; predicted
170. Tas2r130: listed by NicheNet v1; predicted
171. Tas2r135 (Taste receptor type 2 member 135): listed by NicheNet v1; predicted
172. Tas2r136 (Taste receptor type 2 member 136): listed by NicheNet v1; predicted
173. Tas2r137: listed by NicheNet v1; predicted
174. Tas2r138: listed by NicheNet v1; predicted
175. Tas2r139: listed by NicheNet v1; predicted
176. Tas2r140 (Taste receptor type 2 member 140): listed by NicheNet v1; predicted
177. Tas2r144: listed by NicheNet v1; predicted
178. Vipr2 (Vasoactive intestinal polypeptide receptor 2): listed by NicheNet v1; predicted